Caption: (a) Acid-base regulatory strategy in P. fucata is involved in the response to elevated CO2. The homeostasis of intracellular H+ and HCO3− are regulated by cytoplasmic carbonic anhydrase (CA), membrane-associated CA12, and apical and basolateral proton pumps, ion channels, exchangers and transporters, including increased expression of vacuolar type H+ -ATPases (V-ATPase), sodium/hydrogen exchangers (NHE3/5), chloride channels (CLC), sodium/potassium-transporting ATPases (NKA) and sodium/potassium/calcium exchangers (NCKX), decreased expression of anion/bicarbonate transporter family members (SLC26A3/4/6), and normal expression of sodium bicarbonate cotransporters (NBC1/3), anion exchangers (AE2), and K+ channels. In these processes, increased energy demand is supplemented by enhancement of the tricarboxylic acid cycle (TCA) and oxidative phosphorylation (OP) is stimulated by HCO3−via adenylate cyclase (AC)-induced signaling and membrane transport, including increased expression of complex I (CI), F0F1-type ATPases (F-ATPase), AC, cAMP and protein kinase A (PKA). In the diagram, crimson indicates up-regulation, green indicates down-regulation, and gray indicates insignificant changes. The solid arrows show the direction of ions and CO2 diffusion. The dotted arrows show the hypothetical signaling pathways. (b) Anti-oxidative and lysosome pathways in P. fucata are involved in the response to elevated temperature. Elevated temperature induces the production of reactive oxygen species (ROS) via increased expression of cytochrome P450 (CYP), resulting in oxidative stress. Under the medium temperature stress (25 °C), the increased expression of “anti-oxidation”-related genes [e.g., heat shock protein 70 (HSP70), glutathione S-transferase (GST) and glutathione peroxidase (GPO)], activation of the “Toll-like receptor signaling pathway” and depressed “arachidonic acid metabolism” promote anti-oxidative regulation in mantle cells. Under high temperature stress (31 °C), the “lysosome” pathway is the main defense system for clearing damaged proteins and organelles, with assistance from HSP70. The energy supplement might originate from the enhanced degradation of other glycans. In this diagram, crimson indicates up-regulated genes, green indicates down-regulated genes, pink indicates enhanced pathways, blue indicates inhibited pathways, and gray indicates oxidative stress.
Paper: Transcriptome and biomineralization responses of the pearl oyster Pinctada fucata to elevated CO2 and temperature. Shiguo Li, et al. Sci Rep. 2016;6:18943. PMC4702168, F5
Pathway figure: Transcriptome and biomineralization responses of the pearl oyster Pinctada fucata to elevated CO2 and temperature
